# 2-dehydro-3-deoxy-6-phospho-D-gluconate D-glyceraldehyde-3-phosphate-lyase (pyruvate-forming)
KEGG reaction R05605

Equation
2-Dehydro-3-deoxy-6-phospho-D-gluconate <=> D-Glyceraldehyde 3-phosphate + Pyruvate

Compounds
  Pyruvate (C00022, C3H4O3)
  D-Glyceraldehyde 3-phosphate (C00118, C3H7O6P)
  2-Dehydro-3-deoxy-6-phospho-D-gluconate (C04442, C6H11O9P)

Substrate-product pairs
  Pyruvate / 2-Dehydro-3-deoxy-6-phospho-D-gluconate (RC00307)
  D-Glyceraldehyde 3-phosphate / 2-Dehydro-3-deoxy-6-phospho-D-gluconate (RC00435)

Pathways
  Pentose phosphate pathway (map00030)
  Metabolic pathways (map01100)
  Microbial metabolism in diverse environments (map01120)
  Carbon metabolism (map01200)

Modules
  Entner-Doudoroff pathway, glucose-6P => glyceraldehyde-3P + pyruvate (M00008)
  D-Glucuronate degradation, D-glucuronate => pyruvate + D-glyceraldehyde-3P (M00061)
  Semi-phosphorylative Entner-Doudoroff pathway, gluconate => glycerate-3P (M00308)
  D-Galacturonate degradation (bacteria), D-galacturonate => pyruvate + D-glyceraldehyde-3P (M00631)
  Semi-phosphorylative Entner-Doudoroff pathway, gluconate/galactonate => glycerate-3P (M00633)

Enzymes
  2-dehydro-3-deoxy-phosphogluconate aldolase (EC 4.1.2.14)
  2-dehydro-3-deoxy-phosphogluconate/2-dehydro-3-deoxy-6-phosphogalactonate aldolase (EC 4.1.2.55)

Orthologs
  2-dehydro-3-deoxyphosphogluconate aldolase / (4S)-4-hydroxy-2-oxoglutarate aldolase (eda, K01625): E. coli eda
  2-dehydro-3-deoxy-phosphogluconate/2-dehydro-3-deoxy-6-phosphogalactonate aldolase (kdpgA, K11395)
  2-dehydro-3-deoxy-phosphogluconate aldolase (dgaF, K17463)
  2-dehydro-3-deoxy-phosphogluconate/2-dehydro-3-deoxy-6-phosphogalactonate aldolase (kdgA, K28887)

Cross-references
  RHEA: 17092
